MNXR198930: RXN-10857.c

Reaction: 7,8-dihydromonapterin = 6-hydroxymethyl-7,8-dihydropterin + glycolaldehyde
Mass and charge balanced.
EC numbers: 4.1.2.25 (dihydroneopterin aldolase)

The same reaction in each source database:
- ModelSEED rxn21163 (RXN-10857.c): 7,8-dihydromonapterin = Glycolaldehyde + 6-hydroxymethyl dihydropterin
